Selective expression of chemokine receptors during T-cell polarization
Homo sapiens pathway, WikiPathways WP4494
Classified as: T-helper 1 cell; T cell; chemokine mediated signaling pathway; dendritic cell; T-helper 2 cell; macrophage

Selective expression of chemokine receptors during T-cell polarization.
Pathway based on Biocarta pathway (M4047).
https://cgap.nci.nih.gov/Pathways/BioCarta/h_nktPathway

The polarization of T cells into Th1 and Th2 cells is associated with their expression of subsets of chemokine receptors. While not being exposed to antigens, naïve T cells express CXCR4 and CCR7 receptors. TGF-beta van induce semi-naive T cells, that express a subset of CCR4 and CCR7 receptors. Th1 express CXCR3, CCR1, CCR2 and CCR5 receptors, while Th2 express CCR2, CCR3 and CCR5. However these subsets are not absolute as there is overlap between the expression of receptor subsets and thus between Th1 and Th2 cells.

How the pathway is wired (the order is not curated; it follows the arrows of the diagram):
1. cell -> IL12B:IL12A complex
2. IL12B:IL12A complex -> cell
3. cell -> cell
4. cell -> IL2
5. cell -> IL4
6. cell -> IFNG
7. IFNG -> cell
8. cell -> CCL4

Also drawn, without a connecting line: IL12A:IL12B complex; TGFB1:TGFB2:TGFB3 complex; IL12RB1:IL12RB2 complex; IFNGR1:IFNGR2 complex; CD40LG; CD28; IL18R1; CXCR4; CCR1; CCR7; CCR2; CD4; CCR5; CXCR3; IFNG; CCR3; CCR4; IL4; IL4R; CCL3; CSF2; IL5

Members (29): CCL3, CCR7, CXCR4, IL12A, IL12B, IL4, IL5, TGFB1, TGFB2, TGFB3, CD4, IL2, CSF2, IFNG, CCL4, CD28, CD40LG, IL12RB1, IL12RB2, IL18R1, IL4R, IFNGR1, IFNGR2, CCR3, CCR4, CXCR3, CCR2, CCR1, CCR5

Diagram labels: Macrophage; Dendritic cell; Th1 cell; Th0 cell; Tsn cell; Resevoir of semi naive T cells (Tsn); NK1+ CD4+/CD4-8- TcrAB+; Th2 cell
References:
- de Jong EC et al. (2005) Dendritic cell-mediated T cell polarization. Springer Semin Immunopathol. PMID 15609003